SynGO synapse annotation of Arpc1a
Organism: Mus musculus
Type: Gene Ontology causal activity model
Rationale: Cultured hippocampal neurons were immunostained for endogenous Arpc1a, pre-synaptic marker protein synaptophysin (SYP) and postsynaptic marker PSD95 (DLG4). Confocal microscopy confirmed synaptic localization for Arpc1a by partial co-localization with both marker proteins. The data does not support a more specific annotation to either pre- or post-synaptic compartments. --- The experimental data annotated here will be included in an upcoming manuscript (by the SynGO consortium) that describes the SynGO 1.2 update, when a PMID is available this annotation will be updated with the respective reference.. Experimental description: Microscopy experiments were performed in cultured hippocampal mouse neurons. antibody: ThermoFisher, PA5-102339, Rabbit, poly

Annotated activities:
1. activity of Arpc1a [cell-based assay, confocal microscopy, over expression analysis: PMID 31171447]
   occurs in: synapse (part of glutamatergic synapse (part of cerebral cortex)) [PMID 31171447]

Gene products: Arpc1a